Pathway: iron-sulfur cluster biosynthesis
Organism: Shewanella oneidensis (strain ATCC 700550 / JCM 31522 / CIP 106686 / LMG 19005 / NCIMB 14063 / MR-1)

Class: Cofactor biosynthesis

Member: Cysteine desulfurase IscS, gene iscS (SO_2264), UniProt Q8EEU9, EC 2.8.1.7
  (sulfur carrier)-H + L-cysteine = (sulfur carrier)-SH + L-alanine [RHEA:43892]
  Cofactors: pyridoxal 5'-phosphate
  Location: Cytoplasm
  Evidence for the pathway: by sequence model
